Reaction: H2O + Arachidoyllysophosphatidylcholine <-> Choline phosphate + Monoarachidin (SABIO-RK)

Bacillus cereus: sphingomyelin phosphodiesterase (EC 3.1.4.12), sph (P09599), cerB (P33377), sph (P11889). Source: Chromogenic assay for the activity of sphingomyelinase from Bacillus cereus and its application to the enzymatic hydrolysis of lysophospholipids (PMID 15516713).
  - H2O + Arachidoyllysophosphatidylcholine => Choline phosphate + Monoarachidin; rate law Michaelis-Menten; pH 7.5, 37 °C; concentration(unknown compound) 4e-07 to 2.33e-06 mg/ml, Km(Arachidoyllysophosphatidylcholine) 0.000808 ± 0.000108 M, concentration(Arachidoyllysophosphatidylcholine) 0.001 M, kcat 1.817e-05 ± 2.333e-06 s^-1, kcat/Km(Arachidoyllysophosphatidylcholine) 2.233e-08 ± 4.167e-09 M^-1 s^-1